1-Diphosinositol pentakisphosphate (cpd08050) in ModelSEED biochemistry

formula C6H6O27P7, charge -13, mass 733.0; SMILES O=P([O-])([O-])O[C@@H]1[C@@H](OP(=O)([O-])[O-])[C@@H](OP(=O)([O-])[O-])[C@@H](OP(=O)([O-])OP(=O)([O-])[O-])[C@H](OP(=O)([O-])[O-])[C@H]1OP(=O)([O-])[O-]; InChIKey UPHPWXPNZIOZJL-UOTPTPDRSA-A

Synonyms: 1-diphospho-1D-myo-inositol 2,3,4,5,6-pentakisphosphate; 1-diphospho-1D-myo-inositol (2,3,4,5,6)pentakisphosphate; 1-diphospho-myo-inositol 2,3,4,5,6-pentakisphosphate; 1D-myo-inositol 1-diphosphate 2,3,4,5,6-pentakisphosphate; 1D-myo-Inositol 1-diphosphate 2,3,4,5,6-pentakisphosphate; 1D-myo-inositol 1-diphosphate pentakisphosphate; D-myo-Inositol, 2,3,4,5,6-pentakis(dihydrogen phosphate) 1-(trihydrogen diphosphate); Diphospho-myo-inositol pentakisphosphate

KEGG C11174; MetaCyc CPD-11700; ChEBI 74946

Formed in:
- ATP + Phytate <=> ADP + 1-Diphosinositol pentakisphosphate (rxn04039, EC 2.7.4.21)
- H2O + 1,5-bisdiphosphoinositol-1D-myo-inositol (2,3,4,6)tetrakisphosphate => Phosphate + 2 H+ + 1-Diphosinositol pentakisphosphate (rxn21275, EC 3.6.1.52)
Consumed in:
- ATP + H+ + 1-Diphosinositol pentakisphosphate <=> ADP + 1,5-bisdiphosphoinositol-1D-myo-inositol (2,3,4,6)tetrakisphosphate (rxn21273, EC 2.7.4.24)
- H2O + 1-Diphosinositol pentakisphosphate => Phosphate + H+ + Phytate (rxn21277, EC 3.6.1.52)